Target: H2BC11
Organism: Homo sapiens
Identifier: P06899
Protein name: Histone H2B type 1-J

Regulation collected from pathway and interaction resources:
EP300 (Histone acetyltransferase p300) activates H2BC11 [HINT, SPIKE; PMID 35754730, 37460559, 19056256]
BRCC3 (Lys-63-specific deubiquitinase BRCC36) inhibits H2BC11 [SPIKE; PMID 19202061]
DYRK2 (Dual specificity tyrosine-phosphorylation-regulated kinase 2) activates H2BC11 [SPIKE; PMID 9748265]
HDAC2 (Histone deacetylase 2) inhibits H2BC11 [SPIKE; PMID 18675384]
KAT2A+SAP130+SUPT3H+SUPT7L+TADA1+TADA2A+TADA3+TAF10+TAF12+TAF5L+TAF6L+TAF9+TRRAP+USP22 complex inhibits H2BC11 [SPIKE; PMID 18206973]
KAT8+MSL1+MSL2+MSL3 complex inhibits H2BC11 [SIGNOR; PMID 21726816]
MST1 (Hepatocyte growth factor-like protein) inhibits H2BC11 [SPIKE; PMID 18675384]
NAP1L1 (Nucleosome assembly protein 1-like 1) activates (majority of sources) or inhibits H2BC11 [SPIKE; PMID 20002496]
PARP1 (Poly [ADP-ribose] polymerase 1) activates H2BC11 [SPIKE; PMID 1429884]
POU2F1 (POU domain, class 2, transcription factor 1) activates H2BC11 [SPIKE; PMID 12887926]
RNF20+RNF40+UBE2E1 complex activates H2BC11 [SPIKE; PMID 18614047]
RNF8 (E3 ubiquitin-protein ligase RNF8) activates H2BC11 [SPIKE; PMID 19015238]
SLBP (Histone RNA hairpin-binding protein) activates H2BC11 [SIGNOR; PMID 19155325]
STK4 (Serine/threonine-protein kinase 4) acts on H2BC11 [dbPTM; PMID 12757711]
USP22 (Ubiquitin carboxyl-terminal hydrolase 22) activates H2BC11 [SPIKE; PMID 18206973]
Signalling regulators without a cited paper, each acts on H2BC11: AKT1, AURKB [PhosphoSite]
TP53 (Cellular tumor antigen p53) induces transcription of H2BC11 [ExTRI, HTRI, HTRIdb, DoRothEA confidence D; PMID 16980608, 21617703]
AR (Androgen receptor) regulates transcription of H2BC11 [HTRIdb; PMID 20610535]
E2F1 (Transcription factor E2F1) induces transcription of H2BC11 [HTRI, HTRIdb, JASPAR, PAZAR, ReMap, DoRothEA confidence A; PMID 12629508]
E2F4 (Transcription factor E2F4) induces transcription of H2BC11 [ENCODE-proximal, HTRI, HTRIdb, PAZAR, ReMap, DoRothEA confidence A; PMID 11799066]
FOXP3 (Forkhead box protein P3) regulates transcription of H2BC11 [HTRIdb; PMID 20554955]
Phosphorylation at Ser15 by STK4 [dbPTM; PMID 12757711]
Monoubiquitination at Lys35 by MSL3 [SIGNOR; PMID 21726816]; MSL1 [SIGNOR; PMID 21726816]; MSL2 [SIGNOR; PMID 21726816]; KAT8 [SIGNOR; PMID 21726816]
Phosphorylation at Ser37 by AKT1 [PhosphoSite]
Phosphorylation at Ser79 by AURKB [PhosphoSite]
Phosphorylation at Tyr84 by AURKB [PhosphoSite]
Binding partners, no direction known: H2AC4 [DIP, HINT, IntAct; PMID 20498094, 21636898, 21743476, 21812398, 24251097, 25408271, 26446621, 26573481, 26607036, 26694698, 26779285, 26837048, 27016736, 27181506, 27358293, 27419055, 28139742, 28374988, 28408607, 28534629, 29146919, 29269420, 29643506, 30053102, 30287617, 30392928, 30718488, 30733384, 31127102, 31142837, 31478581, 31588924, 31711756, 31722422, 31848352, 32327602, 32912999, 32958761, 33051594, 33141820, 33238161, 33463726, 33574035, 33580188, 33590100, 33961781, 34321665, 34354236, 34919819, 35754730, 35981082, 36435862, 36714865, 36801613, 37058572, 37120012, 37407816, 37460559, 37718728, 37757444, 37981206, 38191828, 38242129, 38509361]

Intercellular roles and location: ecm, extracellular, intracellular